Possible Homo sapiens genes, matched automatically to the figure's text: GNMT, CBS, MPST, CARS2

Caption: Metabolism of sulfur amino acids and H2S synthesis. The typical intake of the sum of methionine and Cys in adults ranges between 1.8 and 6.8 g·day−1 (Nimni et al., ). Methionine is converted by methionine adenosyltransferases (MAT I/III and MATII) to S‐adenosylmethionine (SAM), which donates the methyl group in numerous biologically important methylation reactions. S‐adenosylhomocysteine (SAH) is cleaved to homocysteine (Hcy) and adenosine by S‐adenosylhomocysteine hydrolase (SAHH). Hcy can be metabolized back to methionine by methionine synthase (MTR) with the help of methionine synthase reductase (MTRR) in a folate‐ and cobalamin‐dependent remethylation pathway, or by liver‐dependent betaine‐homocysteine methyltransferase (BHMT) using betaine as a methyl‐group donor. Alternatively, the sulfur of Hcy can be irreversibly metabolized to sulfate by the transsulfuration pathway: Hcy is condensed with serine to form cystathionine (Cystat), which is subsequently cleaved to form Cys, ammonia and α‐ketobutyrate; these reactions are catalysed by CBS and γ‐cystathionase (CSE) respectively. These two cytosolic enzymes can also use Cys and/or Hcy to synthesize H2S. H2S can also be synthesized in mitochondria from Cys by aspartate amino transferase (AST) and mercaptopyruvate sulfurtransferase and from methanethiol by methanethiol oxidase (MTO). Furthermore, cysteinyl t‐RNA synthetase enzymes (e.g. the mitochondrial CARS2 or other CPERS) use Cys to produce Cys‐persulfide (CysSSH) and polysulfide species in a PLP‐dependent manner. These polysulfides are reduced by the thioredoxin (TRx) and GSH systems using NADPH to give H2S and Cys as final products. Excess Cys can be further converted into taurine in a series of reactions – including cysteine dioxygenase (CDO). Mitochondrial oxidation of H2S involves several steps yielding thiosulfate, sulfite and finally sulfate; for details, see Figure . In this study, we determined H2S and additional metabolites (shown in bold double framed rectangles). Enzymes catalysing individual reactions are shown in shaded ovals.
Paper: Metabolism of sulfur compounds in homocystinurias. Viktor Kožich, et al. Br J Pharmacol. 2019 Feb;176(4):594-606. PMC6346072, F1
Pathway figure: Metabolism of sulfur amino acids and H2S synthesis
